N6N6-Dimethyladenine-Containing-rRNAs (cpd27637) in ModelSEED biochemistry

formula C12H15N5O10P2R2, charge -2; SMILES *OP(=O)([O-])OC[C@H]1O[C@@H](n2cnc3c(N(C)C)ncnc32)[C@H](O)[C@@H]1OP(=O)([O-])O*

Synonyms: an N6,N6-dimethyladenine in rRNA

MetaCyc N6N6-Dimethyladenine-Containing-rRNAs

Formed in:
- S-Adenosyl-L-methionine + rRNA-Holder <=> S-Adenosyl-homocysteine + N6N6-Dimethyladenine-Containing-rRNAs (rxn26347, EC 2.1.1.-)
- 2 S-Adenosyl-L-methionine + 16S-rRNA-adenine1408 <=> 2 S-Adenosyl-homocysteine + 2 H+ + N6N6-Dimethyladenine-Containing-rRNAs (rxn44007)